ZRSR2 (Homo sapiens): relations recorded in Comparative Toxicogenomics Database
Pathway Commons computed the links between genes from records about chemicals. Many just mean that two genes share a chemical or a treatment in the cited papers.

ZRSR2 is affected by 2,3,7,8-tetrachlorodibenzodioxine [PMID 29704546]; 2-methylcholine [PMID 21179406]; CGP 52608 [PMID 28238834]; CH-223191 [PMID 29704546]; FR900359 [PMID 37730182]; N(alpha)-methyl-L-tryptophan [PMID 31054353]; acrylamide [PMID 32763439]; copper(II) oxide [PMID 22077320]; copper(II) sulfate [PMID 19549813]; coumarin [PMID 35688186]; cyclosporin A [PMID 25562108]; ethyl methanesulfonate [PMID 23649840]; hydrogen peroxide [PMID 18951874]; methotrexate [PMID 24449571]; methyl methanesulfonate [PMID 23649840, 26011545]; perfluorononanoic acid [PMID 25812627]; perfluorooctane-1-sulfonic acid [PMID 25812627]; perfluorooctanoic acid [PMID 25812627]; temozolomide [PMID 31758290]; theophylline [PMID 18951874].
ZRSR2 is in a complex with RORA.